Kinetic measurements of one enzymatic reaction
Synechocystis sp.: all-trans-8'-apo-beta-carotenal 15,15'-oxygenase (EC 1.13.11.75), sll1541 (P74334). Source: Retinal biosynthesis in Eubacteria: in vitro characterization of a novel carotenoid oxygenase from Synechocystis sp. PCC 6803 (PMID 15686550).
  - forward direction; rate law Michaelis-Menten; recombinant; pH 7, 27 °C; concentration(unknown compound) 0.25 mg/ml, concentration((3R)-3-Hydroxy-12'-apo-beta-carotenal) 0 to 0.000115 M, Vmax 1.917e-13 mol/s, Km((3R)-3-Hydroxy-12'-apo-beta-carotenal) 2.6e-06 M

Reaction: O2 + (3R)-3-Hydroxy-12'-apo-beta-carotenal <-> (3R)-3-Hydroxyretinal + apo-12',15'-apo-Carotenedial (SABIO-RK)